gamma-L-Glutamyl-acceptor (cpd02290) in ModelSEED biochemistry

formula C5H9N2O3R, charge 0, mass 145.0; SMILES *NC(=O)CC[C@H]([NH3+])C(=O)[O-]

KEGG C03649

Formed in:
- Agaritine + A <=> gamma-L-Glutamyl-acceptor + 4-Hydroxymethylphenylhydrazine (rxn06423, EC 2.3.2.9)
- Agaritine + C16722 <=> H+ + gamma-L-Glutamyl-acceptor + 4-Hydroxymethylphenylhydrazine (rxn39408)